E3 ubiquitin ligase: Trim55 (tripartite motif-containing 55)
Species: Rattus norvegicus
Database: UbiBrowser, known E3 ligase substrates
Description: E3 family: RING

Substrates (1):
- Dusp1 (dual specificity phosphatase 1): TRIM55 inhibited DUSP1 protein expression through ubiquitination of DUSP1; PMID 32463795
